A compound

## Reactions
  this compound + Oxygen <=> Betaine + Orthophosphate (R12614, EC 1.13.11.90)
  [2-(Trimethylamino)ethyl]phosphonate + 2-Oxoglutarate + Oxygen <=> this compound + Succinate + CO2 (R12615, EC 1.14.11.72)

This compound is [(1R)-1-Hydroxy-2-(trimethylamino)ethyl]phosphonate.
KEGG compound C22271
